Organism: Shigella flexneri

Member: 4-hydroxybenzoate octaprenyltransferase, gene ubiA (SF4165), UniProt Q83IP7, EC 2.5.1.39
  all-trans-octaprenyl diphosphate + 4-hydroxybenzoate = 4-hydroxy-3-(all-trans-octaprenyl)benzoate + diphosphate [RHEA:27782]
  Cofactors: Mg(2+)
  Location: Cell inner membrane; Multi-pass membrane protein
  Evidence for the pathway: by sequence model
Member: Chorismate pyruvate-lyase, gene ubiC (SF4166), UniProt Q83IP6, EC 4.1.3.40
  chorismate = 4-hydroxybenzoate + pyruvate [RHEA:16505]
  Location: Cytoplasm
  Evidence for the pathway: by sequence model
Member: 3-octaprenyl-4-hydroxybenzoate carboxy-lyase, gene ubiD (SF3919), UniProt Q83PG4, EC 4.1.1.98
  a 4-hydroxy-3-(all-trans-polyprenyl)benzoate + H(+) = a 2-(all-trans-polyprenyl)phenol + CO2 [RHEA:41680]
  Cofactors: prenylated FMN, Mn(2+)
  Location: Cell membrane; Peripheral membrane protein
  Function: Catalyzes the decarboxylation of 3-octaprenyl-4-hydroxy benzoate to 2-octaprenylphenol, an intermediate step in ubiquinone biosynthesis.
  Evidence for the pathway: by sequence model
Member: Ubiquinone/menaquinone biosynthesis C-methyltransferase UbiE, gene ubiE (SF3911), UniProt P0A889, EC 2.1.1.163, 2.1.1.201
  a 2-demethylmenaquinol + S-adenosyl-L-methionine = a menaquinol + S-adenosyl-L-homocysteine + H(+) [RHEA:42640]
  a 2-methoxy-6-(all-trans-polyprenyl)benzene-1,4-diol + S-adenosyl-L-methionine = a 5-methoxy-2-methyl-3-(all-trans-polyprenyl)benzene-1,4-diol + S-adenosyl-L-homocysteine + H(+) [RHEA:28286]
  Evidence for the pathway: by sequence model
Member: Ubiquinone biosynthesis O-methyltransferase, gene ubiG (SF2312), UniProt Q820C5, EC 2.1.1.222, 2.1.1.64
  a 3-demethylubiquinol + S-adenosyl-L-methionine = a ubiquinol + S-adenosyl-L-homocysteine + H(+) [RHEA:44380]
  a 3-(all-trans-polyprenyl)benzene-1,2-diol + S-adenosyl-L-methionine = a 2-methoxy-6-(all-trans-polyprenyl)phenol + S-adenosyl-L-homocysteine + H(+) [RHEA:31411]
  Function: O-methyltransferase that catalyzes the 2 O-methylation steps in the ubiquinone biosynthetic pathway.
  Evidence for the pathway: by sequence model
Member: Ubiquinone biosynthesis accessory factor UbiJ, gene ubiJ (SF3912), UniProt P0ADP8
  Location: Cytoplasm
  Function: Required for ubiquinone (coenzyme Q) biosynthesis. Binds hydrophobic ubiquinone biosynthetic intermediates via its SCP2 domain and is essential for the stability of the Ubi complex. May constitute a docking platform where Ubi enzymes assemble and access their SCP2-bound polyprenyl substrates.
  Evidence for the pathway: by sequence model
Regulator: Probable protein kinase UbiB, gene ubiB (SF3913), UniProt P0A6A2, EC 2.7.-.-
  Location: Cell inner membrane; Multi-pass membrane protein
  Function: Is probably a protein kinase regulator of UbiI activity which is involved in aerobic coenzyme Q (ubiquinone) biosynthesis.

Pathway: ubiquinone biosynthesis (cofactor biosynthesis) in Shigella flexneri.
